Curated chemical-gene interactions, Comparative Toxicogenomics Database
Organism: Homo sapiens

Interactions in context:
- 2-(4-morpholinyl)-8-phenyl-4H-1-benzopyran-4-one inhibits the reaction [EPO protein results in increased abundance of the compound] (PMID 23384249)
- EPO protein results in increased abundance of the compound (PMID 23384249)
- FCER2 protein affects the chemical synthesis of the compound (PMID 11500085)
- [2-(2-amino-3-methoxyphenyl)-4H-1-benzopyran-4-one co-treated with SB 203580] inhibits the reaction [[IL1B protein co-treated with IFNG protein] results in increased chemical synthesis of the compound] (PMID 10903806)
- 2-(2-amino-3-methoxyphenyl)-4H-1-benzopyran-4-one inhibits the reaction [[IL1B protein co-treated with IFNG protein] results in increased chemical synthesis of the compound] (PMID 10903806)
- 2-amino-5,6-dihydro-6-methyl-4H-1,3-thiazine inhibits the reaction [[IL1B protein co-treated with IFNG protein] results in increased abundance of the compound] (PMID 10532951)
- [IL1B protein co-treated with IFNG protein] results in increased abundance of the compound (PMID 10532951)
- [IL1B protein co-treated with IFNG protein] results in increased chemical synthesis of the compound (PMID 10903806)
- 2-(2-amino-3-methoxyphenyl)-4H-1-benzopyran-4-one inhibits the reaction [IL1B protein results in increased chemical synthesis of the compound] (PMID 10903806)
- 8-bromocyclic GMP promotes the reaction [IL1B protein results in increased abundance of the compound] (PMID 8904084)
- Bucladesine promotes the reaction [IL1B protein results in increased abundance of the compound] (PMID 8904084)
- cobaltiprotoporphyrin inhibits the reaction [IL1B protein results in increased secretion of the compound] (PMID 21954917)
- Dipyridamole promotes the reaction [8-bromocyclic GMP promotes the reaction [IL1B protein results in increased abundance of the compound]] (PMID 8904084)
- Dipyridamole promotes the reaction [Bucladesine promotes the reaction [IL1B protein results in increased abundance of the compound]] (PMID 8904084)
- [Glucosamine co-treated with Chondroitin Sulfates] inhibits the reaction [IL1B protein results in increased secretion of the compound] (PMID 17605605)
- Glucosamine inhibits the reaction [IL1B results in increased abundance of the compound] (PMID 18077487)
- IL1B protein results in increased abundance of the compound (PMID 8904084)
- IL1B protein results in increased chemical synthesis of the compound (PMID 10903806)
- IL1B protein results in increased secretion of the compound (PMID 17605605, 21954917)
- IL1B results in increased abundance of the compound (PMID 18077487)
- [SB 203580 co-treated with 2-(2-amino-3-methoxyphenyl)-4H-1-benzopyran-4-one] inhibits the reaction [IL1B protein results in increased chemical synthesis of the compound] (PMID 10903806)
- [LPO protein co-treated with Hydrogen Peroxide] results in increased metabolism of the compound (PMID 22434701)
- the compound inhibits the reaction [Tetradecanoylphorbol Acetate results in increased activity of MMP9 protein] (PMID 26614570)
- [linsidomine results in increased expression of NOS2 protein] which results in increased chemical synthesis of the compound (PMID 23174672)
- [Plant Extracts inhibits the reaction [linsidomine results in increased expression of NOS2 protein]] which results in decreased chemical synthesis of the compound (PMID 23174672)
- [NOS3 intron polymorphism co-treated with Methylmercury Compounds] results in decreased abundance of the compound (PMID 22134029)
- the compound promotes the reaction [SOD1 protein results in increased metabolism of Hydrogen Peroxide] (PMID 19243126)
- [SOD1 protein results in increased metabolism of Hydrogen Peroxide] which results in increased oxidation of the compound (PMID 19243126)
- [[SOD1 protein results in increased metabolism of Hydrogen Peroxide] which results in increased oxidation of the compound] which results in increased chemical synthesis of Nitrogen Dioxide (PMID 19243126)

Effects on cell and tissue processes:
- 3,4-dihydro-5-(4-(1-piperidinyl)butoxy)-1(2H)-isoquinolinone inhibits the reaction [[[Lipopolysaccharides co-treated with IFNG protein] results in increased cellular nitrogen compound metabolic process] which results in increased abundance of the compound], in Microglia, Cell Line, Tumor (PMID 23011206)
- Carnosine inhibits the reaction [[[Lipopolysaccharides co-treated with IFNG protein] results in increased cellular nitrogen compound metabolic process] which results in increased abundance of the compound], in Microglia, Cell Line, Tumor (PMID 23011206)
- [[Lipopolysaccharides co-treated with IFNG protein] results in increased cellular nitrogen compound metabolic process] which results in increased abundance of the compound, in Microglia, Cell Line, Tumor (PMID 23011206)
- N-(oxo-5,6-dihydrophenanthridin-2-yl)-N,N-dimethylacetamide hydrochloride inhibits the reaction [[[Lipopolysaccharides co-treated with IFNG protein] results in increased cellular nitrogen compound metabolic process] which results in increased abundance of the compound], in Microglia, Cell Line, Tumor (PMID 23011206)
- omega-N-Methylarginine inhibits the reaction [[[Lipopolysaccharides co-treated with IFNG protein] results in increased cellular nitrogen compound metabolic process] which results in increased abundance of the compound], in Microglia, Cell Line, Tumor (PMID 23011206)
- Trehalose inhibits the reaction [[[Lipopolysaccharides co-treated with IFNG protein] results in increased cellular nitrogen compound metabolic process] which results in increased abundance of the compound], in Microglia, Cell Line, Tumor (PMID 23011206)
- [Hydrogen Peroxide results in increased detection of oxidative stress] which results in increased abundance of the compound, in Trophoblasts, Cell Line (PMID 38574953)
- taxifolin inhibits the reaction [[Hydrogen Peroxide results in increased detection of oxidative stress] which results in increased abundance of the compound], in Trophoblasts, Cell Line (PMID 38574953)
- [Asbestos, Crocidolite affects nitric oxide metabolic process] which results in increased abundance of the compound, in A549 Cells, Intracellular Space (PMID 8579364)
- Deferoxamine inhibits the reaction [[Asbestos, Crocidolite affects nitric oxide metabolic process] which results in increased abundance of the compound], in A549 Cells, Intracellular Space (PMID 8579364)
- pimagedine inhibits the reaction [[Asbestos, Crocidolite affects nitric oxide metabolic process] which results in increased abundance of the compound], in A549 Cells, Intracellular Space (PMID 8579364)
- Butyric Acid inhibits the reaction [[[lipopolysaccharide, Escherichia coli O111 B4 co-treated with IFNG protein] affects nitrogen compound metabolic process] which results in increased secretion of the compound], in THP-1 Cells (PMID 33130239)
- [Gallic Acid co-treated with Butyric Acid co-treated with verbascose] inhibits the reaction [[[lipopolysaccharide, Escherichia coli O111 B4 co-treated with IFNG protein] affects nitrogen compound metabolic process] which results in increased secretion of the compound], in THP-1 Cells (PMID 33130239)
- Gallic Acid inhibits the reaction [[[lipopolysaccharide, Escherichia coli O111 B4 co-treated with IFNG protein] affects nitrogen compound metabolic process] which results in increased secretion of the compound], in THP-1 Cells (PMID 33130239)
- [IFNG protein affects nitrogen compound metabolic process] which results in increased secretion of the compound, in THP-1 Cells (PMID 33130239)
- [[lipopolysaccharide, Escherichia coli O111 B4 co-treated with IFNG protein] affects nitrogen compound metabolic process] which results in increased secretion of the compound, in THP-1 Cells (PMID 33130239)
- tofacitinib inhibits the reaction [[[lipopolysaccharide, Escherichia coli O111 B4 co-treated with IFNG protein] affects nitrogen compound metabolic process] which results in increased secretion of the compound], in THP-1 Cells (PMID 33130239)
- verbascose inhibits the reaction [[[lipopolysaccharide, Escherichia coli O111 B4 co-treated with IFNG protein] affects nitrogen compound metabolic process] which results in increased secretion of the compound], in THP-1 Cells (PMID 33130239)
- [amyloid beta-protein (25-35) affects reactive nitrogen species metabolic process] which results in increased abundance of the compound, in Neurons, Cell Line, Tumor (PMID 33617922)
- [Colchicine affects reactive nitrogen species metabolic process] which results in increased abundance of the compound, in Neurons, Cell Line, Tumor (PMID 33617922)
- dihydroactinidiolide inhibits the reaction [[amyloid beta-protein (25-35) affects reactive nitrogen species metabolic process] which results in increased abundance of the compound], in Neurons, Cell Line, Tumor (PMID 33617922)
- dihydroactinidiolide inhibits the reaction [[Colchicine affects reactive nitrogen species metabolic process] which results in increased abundance of the compound], in Neurons, Cell Line, Tumor (PMID 33617922)
- dihydroactinidiolide inhibits the reaction [[Glutamic Acid affects reactive nitrogen species metabolic process] which results in increased abundance of the compound], in Neurons, Cell Line, Tumor (PMID 33617922)
- [Dithionite affects reactive nitrogen species metabolic process] which results in increased abundance of the compound, in Neurons, Cell Line, Tumor (PMID 33617922)
- [Glutamic Acid affects reactive nitrogen species metabolic process] which results in increased abundance of the compound, in Neurons, Cell Line, Tumor (PMID 33617922)
- naringenin inhibits the reaction [[Trichloroethylene affects reactive nitrogen species metabolic process] which results in increased abundance of the compound], in HaCaT Cells, Extracellular Fluid (PMID 25855085)
- [Trichloroethylene affects reactive nitrogen species metabolic process] which results in increased abundance of the compound, in HaCaT Cells, Extracellular Fluid (PMID 25855085)
- the compound results in decreased spermatogenesis, in Semen (PMID 29983398)

Compound: Nitrites (MeSH D009573)
